Pathway figure: Mechanisms by which the Notch signaling pathway regulates osteoblasts (A), osteoclasts (B), and chondrocytes (C)
Paper: The Notch signaling pathway in regulating bone and cartilage homeostasis: novel insights into the pathogenesis and therapeutics of osteoarthritis. Haixia Wang, et al. Cell Commun Signal. 2026;24(NA). PMC12822221, F3
Automatic matches of the figure's words to Homo sapiens gene names (unchecked): SALL4, NSUN2, HES1, RUNX2, JAG1, NFATC1, IL1B, DLL1, DLL3, MSC, COL1A1, HEY2, RELB, FOXO1, CTSK, FOS, SOX9, COL2A1, ACAN, MMP13, COL3A1, VEGFA

Caption: Mechanisms by which the Notch signaling pathway regulates osteoblasts (A), osteoclasts (B), and chondrocytes (C). A The Notch signal regulates MSC differentiation into osteoblasts by BMP/Smad, Wnt/β-catenin, and NF-κB pathways, balancing osteoblast proliferation and differentiation. B Notch signal regulates the differentiation of osteoclasts and myeloid progenitor cells by modulating NFATc1/RANKL signaling, influenced by upstream factors (TNF-α, NSUN2, and Tspan-5/10). C Notch signal controls MSC chondrogenic differentiation and chondrocyte dedifferentiation. Its dysregulation drives cartilage degeneration and endochondral ossification via IL-6/p-STAT3. (Created with https://BioRender.com)
